Cyanoamino acid metabolism in an unnamed organism
Subsystem of iRhto1108C (BioModels MODEL2408140001), a genome-scale metabolic model of an unnamed organism. It holds 5 reactions and 4 genes.
The model assigns no subsystems; reactions are grouped by the KEGG pathway of their KEGG reaction, so a group may be only a fragment of its pathway.

- L-serine + THF ⇌ L-glycine + H2O + 5,10-methylenetetrahydrofolate in the cytoplasm. glycine hydroxymethyltransferase (EC 2.1.2.1), encoded by SHM2. KEGG R00945.
- formamide ⇌ hydrogen cyanide + H2O in the cytoplasm. formamide hydrolase (cyanide forming) (EC 4.2.1.66), encoded by rt6471. KEGG R01408.
- formamide + H2O → formate + ammonium in the cytoplasm. Formamide amidohydrolase (EC 3.5.1.49), encoded by rt7438. KEGG R00524.
- L-asparagine + H2O → L-aspartate + ammonium in the extracellular. L-asparaginase (EC 3.5.1.1), encoded by ASP3-4,ASP3-1 or ASP3-4,ASP3-1. KEGG R00485.
- L-serine + THF ⇌ L-glycine + H2O + 5,10-methylenetetrahydrofolate in the mitochondrion. glycine hydroxymethyltransferase (EC 2.1.2.1), encoded by unknown gene. KEGG R00945.